Organism: Homo sapiens
Source: OmniPath curated transcription factor targets

Targets, with the resources that list them (4):
- CCND1 (cyclin D1): CollecTRI, TRRUST; PMID 15870875, 16849553
- HRAS (HRas proto-oncogene, GTPase): CollecTRI, TRRUST; PMID 20197462
- KLK3 (kallikrein related peptidase 3): CollecTRI, SIGNOR, TRRUST; PMID 21172304
- SPHK1 (sphingosine kinase 1): CollecTRI, TRRUST; PMID 16516161

Transcription factor: BTG2 (BTG anti-proliferation factor 2)
